Organism: Mus musculus

Ligands in cell-cell communication lists:
- [this receptor]: listed by CellChatDB v2, ConnectomeDB2025; PCDH signalling; cell-cell contact; PMID 35253643, 32694982, 25171406
- Pcdhb19: listed by CellChatDB v2; PCDH signalling; cell-cell contact; PMID 35253643, 32694982

Receptor: Pcdhb21